Ortholog: uncharacterized protein
KEGG ortholog K09924

Functional classification:
  KEGG Orthology (KO) > Not Included in Pathway or Brite > Poorly characterized > Function unknown

Genes in model organisms:
  Pseudomonas aeruginosa PAO1: PA0856

Cross-references:
  COG: COG3184
